Ortholog: homeobox protein Hox-A9
KEGG ortholog K21950
Symbol: HOXA9

Pathways
* Transcriptional misregulation in cancer (map05202)

Functional classification
* KEGG Orthology (KO) > Brite Hierarchies > Protein families: genetic information processing > Transcription factors
* Transcription factors > Eukaryotic type > Helix-turn-helix > Homeo domain ANTP: HOXL

Genes in model organisms
* Homo sapiens (human): HOXA9
* Mus musculus (house mouse): Hoxa9
* Rattus norvegicus (rat): Hoxa9
* Danio rerio (zebrafish): hoxa9a, hoxa9b

References
* Patel CV et al. Endothelial cells express a novel, tumor necrosis factor-alpha-regulated variant of HOXA9. J Biol Chem 274:1415-22 (1999) PMID:9880515
